Automatic matches of the figure's words to Homo sapiens gene names (unchecked): RHOA, RHO, CDC42, SSH1
Automatic matches of the figure's words to Mus musculus gene names (unchecked): Rhoa, Rho, Cdc42, Ssh1

Caption: Signaling pathways controlling actin dynamics downstream of the Rho family of small GTPases Black and red lines indicate stimulatory and inhibitory effects, respectively. Dashed black or red lines indicate that upon inhibition of a specific molecule, ceases the stimulatory or inhibitory effect exerted by this molecule on its direct downstream target. In the lower part of the figure is indicated the effect of the indicated pathway on F-actin. Abbreviations: Arp2/3, Actin Related Protein 2/3 complex; CaM, Calmodulin; Cdc42, Cell Division Cycle 42; GAP, GTPase-activating proteins; GDP, Guanosine diphosphate; GEF, Guanine nucleotide exchange factors; GTP, Guanosine-5’-triphosphate; LIMK, LIM Motif-Containing Protein Kinase; mDia, mammalian Diaphanous-related formin; MLC, myosin light chain; MLCK, myosin light-chain kinase; MLCP, Myosin Light-Chain Phosphatase; PAK, p21-activated kinase; Rac, Ras-Related C3 Botulinum Toxin Substrate; RhoA, Ras homolog family member A; ROCK, Rho-associated protein kinase; SSH1, slingshot protein phosphatase 1; WASP, Wiskott-Aldrich Syndrome protein; WAVE, WASP-family verprolin-homologous protein.
Paper: A meta-analysis indicates that the regulation of cell motility is a non-intrinsic function of chemoattractant receptors that is governed independently of directional sensing. José Luis Rodríguez-Fernández, et al. Front Immunol. 2022;13:1001086. PMC9630654, F1
Pathway figure: Meta-analysis indicates that the regulation of cell motility is a non-intrinsic function of chemoattractant receptors that is governed independently of directional sensing
